# AMPK

Organism: Rattus norvegicus
Source: iPTMnet
Note: the organism is that of the substrates

Substrates (phosphorylation sites) (6):
- Hmgcr (3-hydroxy-3-methylglutaryl-CoA reductase): S871 (UniProt); PMID 2369897
- Acaca (acetyl-CoA carboxylase alpha): S1200 (UniProt); S1215 (UniProt); S79 (UniProt); PMID 1346520
- Irs1 (insulin receptor substrate 1): S789 (UniProt); PMID 12006586
- Slc12a1 (solute carrier family 12 member 1): S126 (UniProt); PMID 17341212
- Nos3 (nitric oxide synthase 3): S1176 (UniProt); T494 (UniProt); PMID 10025949
- Mlxipl (MLX interacting protein-like): S568 (UniProt); PMID 11724780
